Pathway: Amino-acid degradation
Organism: Pectobacterium carotovorum subsp. carotovorum (strain PC1)

Class: Amino-acid degradation

Member: Gamma-aminobutyraldehyde dehydrogenase, gene patD (PC1_1415), UniProt C6DD82, EC 1.2.1.19, 1.2.1.-
  4-aminobutanal + NAD(+) + H2O => 4-aminobutanoate + NADH + 2 H(+) [RHEA:19105]
  5-aminopentanal + NAD(+) + H2O => 5-aminopentanoate + NADH + 2 H(+) [RHEA:61632]
  Function: Catalyzes the oxidation 4-aminobutanal (gamma-aminobutyraldehyde) to 4-aminobutanoate (gamma-aminobutyrate or GABA). This is the second step in one of two pathways for putrescine degradation, where putrescine is converted into 4-aminobutanoate via 4-aminobutanal. Also functions as a 5-aminopentanal dehydrogenase in a a L-lysine degradation pathway to succinate that proceeds via cadaverine, glutarate and L-2-hydroxyglutarate.
  Evidence for the pathway: by sequence model
